2-(2,4-dihydroxy-6-oxidobenzoyl)-5-hydroxy-3-methylbenzenolate + S-adenosyl-L-methionine = griseophenone D + S-adenosyl-L-homocysteine + H(+)
Rhea reaction RHEA:73923

Left side:
- 2-(2,4-dihydroxy-6-oxidobenzoyl)-5-hydroxy-3-methylbenzenolate: CHEBI:193062; formula C14H10O6, charge -2; SMILES Cc1cc(O)cc([O-])c1C(=O)c1c([O-])cc(O)cc1O
- S-adenosyl-L-methionine [S-adenosyl-L-methionine zwitterion]: CHEBI:59789; formula C15H23N6O5S, charge 1; SMILES C[S+](CC[C@H]([NH3+])C(=O)[O-])C[C@H]1O[C@@H](n2cnc3c(N)ncnc32)[C@H](O)[C@@H]1O
Right side:
- griseophenone D [griseophenone D(2−)]: CHEBI:193064; formula C15H12O6, charge -2; SMILES COc1cc([O-])c(C(=O)c2c(C)cc(O)cc2[O-])c(O)c1
- S-adenosyl-L-homocysteine [S-adenosyl-L-homocysteine zwitterion]: CHEBI:57856; formula C14H20N6O5S, charge 0; SMILES Nc1ncnc2c1ncn2[C@@H]1O[C@H](CSCC[C@H]([NH3+])C(=O)[O-])[C@@H](O)[C@H]1O
- H(+) [hydron]: CHEBI:15378; formula H, charge 1; SMILES [H+]
Reaction SMILES (left to right): CC1=C(C(=O)C2=C(O)C=C(O)C=C2[O-])C([O-])=CC(O)=C1.C[S+](CC[C@H]([NH3+])C(=O)[O-])C[C@H]1O[C@@H](N2C=NC3=C2N=CN=C3N)[C@H](O)[C@@H]1O>>COC1=CC(O)=C(C(=O)C2=C(C)C=C(O)C=C2[O-])C([O-])=C1.NC1=NC=NC2=C1N=CN2[C@@H]1O[C@H](CSCC[C@H]([NH3+])C(=O)[O-])[C@@H](O)[C@H]1O.[H+]
Status: approved, chemically balanced.
Cross-references: MetaCyc RXN-16534

Enzymes curated in Swiss-Prot (1 proteins, 1 organisms):
- Penicillium aethiopicum: gsfB, O-methyltransferase gsfB (D7PI16; physiological direction left-to-right; experimental; PMID:23978092)

Literature: PMID:23978092
